Organism: Mus musculus
Source: PhosphoSitePlus regulatory sites

Modified sites with a known effect (1):
- S50 phosphorylation: GALFQDPsFPALPSS | domain Peptidase_C2 | function: intracellular localization | PMID 16809781

Protein: Capn2 (calpain 2)
Protein type: EC 3.4.22.53; Motility/polarity/chemotaxis; Protease
UniProt: O08529
